The AKT/P53 signaling pathway by translated control tumor protein inhibits apoptosis and promotes hyperplasia of the mammary glands
Regulation of the AKT/P53 signaling pathway by translated control tumor protein inhibits apoptosis and promotes hyperplasia of the mammary glands. Mu-Yuan Ma, et al. Sci Rep. 2026;16(NA). PMC13096157, F5

The mechanism diagram shows that TCTP regulates the AKT/P53 signaling pathway, inhibiting cell apoptosis and promoting the cell cycle progression, which leads to the occurrence of HMG

Candidate Homo sapiens genes, from OCR of the figure and alias matching: BAX, CCND1, CDK4, CDK6
Candidate Mus musculus genes, from OCR of the figure and alias matching: Bax, Ccnd1, Cdk4, Cdk6
